Ortholog: methylglutaconyl-CoA hydratase
KEGG ortholog K13766
Symbol: liuC
EC: 4.2.1.18

[Reactions catalysed]
* (S)-3-Hydroxy-3-methylglutaryl-CoA <=> 3-Methylglutaconyl-CoA + H2O (R02085)

[Pathways]
* Valine, leucine and isoleucine degradation (map00280)
* Metabolic pathways (map01100)

[Modules]
* Leucine degradation, leucine => acetoacetate + acetyl-CoA (M00036)

[Functional classification]
* Enzymes > 4. Lyases > 4.2  Carbon-oxygen lyases > 4.2.1  Hydro-lyases > 4.2.1.18  methylglutaconyl-CoA hydratase

[Genes in model organisms]
* Pseudomonas aeruginosa PAO1: liuC

[Cross-references]
* COG: COG1024
* GO: 0004490

[References]
* Forster-Fromme K et al. Identification of genes and proteins necessary for catabolism of acyclic terpenes and leucine/isovalerate in Pseudomonas aeruginosa. Appl Environ Microbiol 72:4819-28 (2006) doi:10.1128/AEM.00853-06
